Pathway figure: Surface expression of PD-1, PD-L1 and CTLA-4
Paper: Immune checkpoint signaling and cancer immunotherapy. Xing He, et al. Cell Res. 2020 Aug;30(8):660-669. PMC7395714, F1
Text mining of the figure suggests these Homo sapiens genes: ARF1, MGAT1, TOX, LRBA, CMTM6, CMTM4
Text mining of the figure suggests these Mus musculus genes: Arf1, Mgat1, Tox, Lrba, Cmtm6, Cmtm4

Caption: a Fut8-mediated core fucosylation pathway is required for PD-1 surface expression. Internalized PD-1 is ubiquitinated by FBXO38 for proteasomal degradation and can also be recycled to surface with the help of TOX in liver cancer microenvironment. b STT3-catalyzed N-glycosylation stabilizes PD-L1 surface expression. P-S195-induced abnormally glycosylation of PD-L1 causes ERAD. Internalized PD-L1 is either sorted to the lysosome by HIP1R for degradation or recycled to the cell surface with the help of CMTM6/4. PD-L1 is ubiquitinated by different E3 ligases (HRD1, Cullin3-SPOP, β-TrCP and STUB1) under different contexts, and deubiquitinated by CNS5. Palmitoylation of PD-L1 by DHHC3 suppresses its mono-ubiquitination and lysosomal degradation. c Mgat1 mediates CTLA-4 N-glycosylation and surface retention. Trafficking of CTLA-4 to the cell surface relies on the TRIM/LAX/Rab8 complex and PLD/ARF1-dependent exocytosis. Rapid CTLA-4 internalization is mediated by AP-2 binding to the unphosphorylated YVKM motif. Internalized CTLA-4 is either degraded in the lysosome or recycled to cell surface by LRBA. CTLA-4 in TGN can also be delivered to the lysosome for degradation through AP-1 binding.
